Organism: Homo sapiens
Source: UniProt keyword, keyword

Members (6):
AGPAT2, BSCL2, CAV1, CAVIN1, KCNJ6, PCYT1A

Category: Congenital generalized lipodystrophy